EC 3.5.1.28: N-acetylmuramoyl-L-alanine amidase (BRENDA) (part 3 of 7)
Reaction: GlcNAc-MurNAc-L-Ala-D-isoglutaminyl-meso-diaminopimelyl-D-Ala-D-Ala + H2O = N-acetylglucosaminyl-N-acetylmuramic acid + L-Ala-D-isoglutaminyl-meso-diaminopimelyl-D-Ala-D-Ala

Activators (+):
- ammonium acetate (18% activation at 0.15 M); Staphylococcus aureus [Singer 1972]
- ammonium sulfate (20% activation at 0.15 M); Staphylococcus aureus [Singer 1972]
- cetyltrimethylammonium bromide; Escherichia coli [Vanderwinkel 1987]
- Dicetyl phosphate; Escherichia coli [Vanderwinkel 1987]
- diheptanoylphosphatidylcholine; Escherichia coli [Vanderwinkel 1987]
- glucosamine (30% activation at 10 mM); Escherichia coli [Van Heijenoort 1975]
- lysophosphatidylcholine; Escherichia coli [Vanderwinkel 1987]
- lysophosphatidylethanolamine; Escherichia coli [Vanderwinkel 1987]
- NaCl (the highest lytic activity is observed in the presences of 250 mM NaCl); Bacillus cereus phage [Park 2012]
- NH4Cl (8% activation at 0.15 M); Staphylococcus aureus [Singer 1972]
- NlpD (the presence of NlpD enhances AmiC activity); Neisseria gonorrhoeae [Lenz 2016]
- phosphatidylglycerol (concentrations of 0.002-0.05 mM); Escherichia coli [Vanderwinkel 1985]
- polyoxyethylene lauryl ether; Escherichia coli [Vanderwinkel 1987]
- polyoxyethylene p-t-octylphenol; Escherichia coli [Vanderwinkel 1987]
- polyoxyethylene sorbitol oleate; Escherichia coli [Vanderwinkel 1987]
- Sodium dodecyl sulfate; Escherichia coli [Vanderwinkel 1987]
- sodium lauryl-N-sarcosinate; Escherichia coli [Vanderwinkel 1987]
- Tetradecyltrimethylammonium bromide; Escherichia coli [Vanderwinkel 1987]

Inhibitors (-):
- enzyme residue Gln316 has an autoinhibitory role; Neisseria gonorrhoeae [Lenz 2016]
- no inhibition by EDTA; Bacillus anthracis [Wu 2015]
- not inhibited by 1,6-anhydro-beta-D-glucopyranose, 2-bromomethyl-1,3-dioxolane, anhydro-GlcNAc, L-Ala-p-nitroanilide, D-Ala-p-nitroanilide, Gly-p-nitroanilide; Citrobacter freundii [Genereux 2004]
- not inhibited by diisopropylfluorophosphate, iodoacetic acid, Zn2+, Ca2+, Mg2+, each at 5 mM; Achromobacter lyticus [Li 2000]
- the activity of the enzyme is not inhibited by 300 mM EDTA or CHAPS, Triton X-100 and Tween-20 (0.1% (v/v) each); Bacillus cereus phage [Park 2012]
- 1,10-phenanthroline; Staphylococcus epidermidis [Luetzner 2009]
- 1,10-phenanthroline (0.005 mM, complete inhibition after 30 min, activity can be restored by 0.1 mM ZnSO4); Citrobacter freundii [Genereux 2004]
- 1,10-phenanthroline (complete inhibition; enzyme results in complete loss of activity, when dialyzed overnight against the metal chelator); Neisseria gonorrhoeae [Lenz 2016]
- 1,10-phenanthroline (inactivation through depletion of zinc ions); Drosophila melanogaster [Mellroth 2006]
- 1,10-phenanthroline (strong, 5 mM, 94% inhibition); Achromobacter lyticus [Li 2000]
- benzoyl-Arg-p-nitroanilide (inhibition: moderately at 1 mM, completely at 10 mM); Staphylococcus epidermidis [Luetzner 2009]
- beta-mercaptoethanol; Homo sapiens [Vanderwinkel 1990]
- CdCl2; Bacillus subtilis [Smith 1995]
- CDTA (about 90% inhibition; enzyme results in about 90% loss of activity, when dialyzed overnight against the metal chelator. Some restoration of activity is observed with all of the metal salts (10 mM ZnCl2, MgCl2, CaCl2, CoCl2, or NiCl). The addition of ZnCl2, MgCl2, and CaCl2 is the most effective, restoring 70-80% of the activity, with NiCl2 restoring about 50% and CoCl2 the least effective at only about 25%); Neisseria gonorrhoeae [Lenz 2016]
- choline; Pneumococcal bacteriophage HB-3 [Romero 1990]
- choline (IC50: 0.4 mM; IC50: 2 mM); Streptococcus mitis [Romero 2004]
- CTAB (almost complete inhibition at 0.1 (v/v)); Bacillus cereus phage [Park 2012]
- Cu2+; Staphylococcus aureus [Singer 1972]
- Cu2+ (57% inhibition); Streptomyces globisporus [Kawata 1984]
- DD-diaminopimelic acid (at 10 mM); Escherichia coli [Van Heijenoort 1975]
- deoxycholate (at 1%; at 1%); Streptococcus mitis [Romero 2004]
- dipicolinic acid (0.005 mM, complete inhibition after 30 min, activity can be restored by 0.1 mM ZnSO4); Citrobacter freundii [Genereux 2004]
- dithiothreitol; Homo sapiens [Vanderwinkel 1990]
- dithiothreitol (5 mM, 53% inhibition); Achromobacter lyticus [Li 2000]
- EDTA; Staphylococcus aureus, Dubowvirus dv11, Bacillus subtilis, Homo sapiens, Escherichia coli, Staphylococcus epidermidis [Singer 1972, Navarre 1999, Smith 1995, Vanderwinkel 1990, Pennartz 2009, Luetzner 2009]
- EDTA (0.005 mM, complete inhibition after 30 min, activity can be restored by 0.1 mM ZnSO4); Citrobacter freundii [Genereux 2004]
- EDTA (25 mM EDTA); Homo sapiens [Mollner 1984]
- EDTA (about 70% inhibition; enzyme results in about 70% loss of activity, when dialyzed overnight against the metal chelator); Neisseria gonorrhoeae [Lenz 2016]
- EDTA (complete inhibition, restored by 1 mM Zn2+, partially restored by 10 mM Mg2+); Homo sapiens [Wang 2003]
- EDTA (less inhibitory than 1,10-phenanthroline, 10 mM, 25% inhibition); Achromobacter lyticus [Li 2000]
- EGTA (0.2 mM EGTA); Homo sapiens [Mollner 1984]
- EGTA (about 90% inhibition; enzyme results in about 90% loss of activity, when dialyzed overnight against the metal chelator); Neisseria gonorrhoeae [Lenz 2016]
- glutathione; Homo sapiens [Vanderwinkel 1990]
- Hg2+; Homo sapiens, Mus musculus, Listeria monocytogenes, Staphylococcus aureus, Bacillus subtilis [Valinger 1982, McLauthlan 1997, Foster 1995, Smith 1995, Vanderwinkel 1990]
- iodoacetamide; Homo sapiens [Vanderwinkel 1990]
- iodoacetate; Homo sapiens [Vanderwinkel 1990]
- K+; Staphylococcus aureus [Singer 1972]
- KCl (at a concentration of 200 mM); Staphylococcus aureus [Foster 1995]
- L-alanyl-gamma-D-glutamyl-(L)-meso-diaminopimelic acid (at 5 mM); Escherichia coli [Van Heijenoort 1975]
- LiCl (at a concentration of 200 mM); Staphylococcus aureus [Foster 1995]
- lipoteichoic acid; Streptococcus pneumoniae, Pneumococcal bacteriophage HB-3 [Höltje 1976, Romero 1990]
- meso-diaminopimelic acid (at 10 mM); Escherichia coli [Van Heijenoort 1975]
- MgCl2 (at a conecentration of 1 mM); Bacillus subtilis [Smith 1995]
- Muramic acid; Escherichia coli [Van Heijenoort 1975]
- MurNAc-L-Ala-D-Gln (competitive inhibitor); Citrobacter freundii [Genereux 2004]
- N-acetylglucosamine; Escherichia coli [Van Heijenoort 1975]
- N-acetylmuramic acid; Escherichia coli [Van Heijenoort 1975]
- Na+; Staphylococcus aureus [Singer 1972]
- NaCl (at a concentration of 200 mM); Staphylococcus aureus [Foster 1995]
- NaCl (sensitive to salt concentration, loses its lytic activity in 10 mM Tris-HCl containing 100 mM NaCl); Achromobacter lyticus [Li 2000]
- NaCl (the enzyme is stable up to 300 mM and the activity only slightly affected, best without NaCl, 20% inhibition at 300 mM); Staphylococcus phage SA97 [Chang 2017]
- p-chloromercuribenzene sulfonate; Homo sapiens, Staphylococcus aureus [Mollner 1984, Singer 1972]
- p-hydroxymercuribenzoic acid; Dubowvirus dv11 [Navarre 1999]
- Pb2+; Staphylococcus aureus [Singer 1972]
- phosphatidylglycerol (concentrations higher than 0.3 mM); Escherichia coli [Vanderwinkel 1985]
- phosphatidylglycerol (phosphatidylglycerol and cardiolipin); Escherichia coli [Vanderwinkel 1984]
- SDS (almost complete inhibition at 0.1 (v/v)); Bacillus cereus phage [Park 2012]
- teichoic acid; Drosophila melanogaster [Mellroth 2003]
- Tris-HCl (lytic activity in 30 mM Tris-HCl is only 30% of that in 10 mM solution, almost inactive in 70 mM Tris-HCl); Achromobacter lyticus [Li 2000]
- Zn2+; Homo sapiens, Mus musculus, Escherichia coli, Listeria monocytogenes, Staphylococcus aureus, Bacillus subtilis [Valinger 1982, Van Heijenoort 1975, McLauthlan 1997, Foster 1995, Smith 1995]
- Zn2+ (100 mM); Staphylococcus epidermidis [Luetzner 2009]

Ki:
- 0.19 mM for MurNAc-L-Ala-D-Gln; Citrobacter freundii [Genereux 2004]

IC50:
- 0.4 mM for choline (IC50: 0.4 mM); Streptococcus mitis [Romero 2004]
- 2 mM for choline (IC50: 2 mM); Streptococcus mitis [Romero 2004]

KM:
- Diplococcus pneumoniae cell wall, 0.025 g/liter; Streptococcus pneumoniae [Höltje 1976]
- kinetic data; Citrobacter freundii [Genereux 2004]
- 0.04 mM for N-acetylmuramoyl-L-alanyl-D-gamma-glutaminyl-meso-diaminopimelic acid; Escherichia coli [Parquet 1983]
- 0.2849 mM for 7-methoxycoumarin-4-yl-acetyl-Ala-D-isoGln-Lys(2,4-dinitrophenyl)-D-Ala-Arg; Staphylococcus epidermidis [Luetzner 2009]
- 0.36 mM for 1,6-anhydro-MurNAc-L-Ala-gamma-D-Glu-m-DAP (at pH 7.0, temperature not specified in the publication); Citrobacter freundii [Lee 2009]
- 0.3601 mM for 7-methoxycoumarin-4-yl-acetyl-Ala-D-isoGlu-Lys(2,4-dinitrophenyl)-D-Ala-Arg; Staphylococcus epidermidis [Luetzner 2009]
- 0.5 mM for 1,6-anhydro-MurNAc-L-Ala-gamma-D-Glu-m-DAP-D-Ala-D-Ala (at pH 7.0, temperature not specified in the publication); Citrobacter freundii [Lee 2009]
- 0.5 mM for N-acetylmuramoyl-L-alanyl-gamma-D-glutaminyl-meso-diaminopimelic acid; Escherichia coli [Van Heijenoort 1975]
- 1.76 mM for 4-O-beta-D-GlcNAc-1,6-anhydro-MurNAc-L-Ala-gamma-D-Glu-m-DAP-D-Ala-D-Ala (at pH 7.0, temperature not specified in the publication); Citrobacter freundii [Lee 2009]
- 1.8 mM for beta-N-acetylglucosaminyl-(1-4)-N,6-O-diacetylmuramoyl-L-alanyl-D-isoglutaminyl-(L)-meso-2,6-diaminopimelic acid-(D)-amide-(L)-D-alanine; Streptomyces globisporus [Kawata 1984]
- 17 mM for GlcNAc-MurNAc-L-Ala-D-isoglutaminyl-meso-diaminopimelyl-D-Ala-D-Ala; Homo sapiens [Valinger 1982]
- 2 mM for beta-N-acetylglucosaminyl-(1-4)-N-acetylmuramoyl-L-alanyl-D-isoglutaminyl-(L)-meso-2,6-diaminopimelic acid-(D)-amide-(L)-D-alanine; Streptomyces globisporus [Kawata 1984]
- 2.5 mM for beta-N-acetylglucosaminyl-(1-4)-N-acetylmuramoyl-L-alanyl-D-isoglutaminyl-(L)-(beta-N-acetyl-glucosaminyl-(1-4)-N-acetylmuramoyl-L-alanyl-D-isoglutaminyl-(L)-meso-2,6-diaminopimelic acid-(D)-amide-(L)-D-alanine)-(D)-meso-2,6-diaminopimelic acid-(D)-amide; Streptomyces globisporus [Kawata 1984]
- 2.5 mM for GlcNAc-MurNAc-L-Ala-D-isoGIn-meso-diaminopimelyl-(D)-amide-(L)-D-Ala-D-Ala; Homo sapiens [Hoijer 1996]
- 4 mM for beta-N-acetylglucosaminyl-(1-4)-N,6-O-diacetylmuramoyl-L-alanyl-D-isoglutaminyl-(L)-meso-2,6-diaminopimelic acid-(D)-amide; Streptomyces globisporus [Kawata 1984]
- 4 mM for beta-N-acetylglucosaminyl-(1-4)-N-acetylmuramoyl-L-alanyl-D-isoglutaminyl-(L)-meso-2,6-diaminopimelic acid-(D)-amide; Streptomyces globisporus [Kawata 1984]
- 8 mM for GlcNAc-MurNAc-L-Ala-D-isoglutaminyl-meso-diaminopimelyl-D-Ala-D-Ala; Mus musculus [Valinger 1982]

kcat:
- kinetic data; Citrobacter freundii [Genereux 2004]
- 0.00159 s-1 for 7-methoxycoumarin-4-yl-acetyl-Ala-D-isoGln-Lys(2,4-dinitrophenyl)-D-Ala-Arg; Staphylococcus epidermidis [Luetzner 2009]
- 0.00163 s-1 for 7-methoxycoumarin-4-yl-acetyl-Ala-D-isoGlu-Lys(2,4-dinitrophenyl)-D-Ala-Arg; Staphylococcus epidermidis [Luetzner 2009]
- 0.4 s-1 for 4-O-beta-D-GlcNAc-1,6-anhydro-MurNAc-L-Ala-gamma-D-Glu-m-DAP-D-Ala-D-Ala (at pH 7.0, temperature not specified in the publication); Citrobacter freundii [Lee 2009]
- 11 s-1 for 1,6-anhydro-MurNAc-L-Ala-gamma-D-Glu-m-DAP-D-Ala-D-Ala (at pH 7.0, temperature not specified in the publication); Citrobacter freundii [Lee 2009]
- 25 s-1 for 1,6-anhydro-MurNAc-L-Ala-gamma-D-Glu-m-DAP (at pH 7.0, temperature not specified in the publication); Citrobacter freundii [Lee 2009]

kcat/KM:
- 0.23 mM-1 s-1 for 4-O-beta-D-GlcNAc-1,6-anhydro-MurNAc-L-Ala-gamma-D-Glu-m-DAP-D-Ala-D-Ala (at pH 7.0, temperature not specified in the publication); Citrobacter freundii [Lee 2009]
- 22 mM-1 s-1 for 1,6-anhydro-MurNAc-L-Ala-gamma-D-Glu-m-DAP-D-Ala-D-Ala (at pH 7.0, temperature not specified in the publication); Citrobacter freundii [Lee 2009]
- 69 mM-1 s-1 for 1,6-anhydro-MurNAc-L-Ala-gamma-D-Glu-m-DAP (at pH 7.0, temperature not specified in the publication); Citrobacter freundii [Lee 2009]

Specific activity:
- the enzyme shows highest activity with peptidoglycan substrates from Staphylococcus aureus, and 34% and 23% of this activity with substrate from Micrococcus luteus and Bacillus megaterium, respectively, at pH 8.0; Drosophila melanogaster [Mellroth 2003]
- 0.0000044 µmol/min/mg; Streptococcus mitis [Romero 2004]
- 0.0000046 µmol/min/mg; Streptococcus mitis [Romero 2004]
- 0.02 µmol/min/mg (Skl, substrate are choline-containing cell walls of Streptococcus mitis); Streptococcus mitis [Llull 2006]
- 0.03 µmol/min/mg (Skl, substrate are choline-containing cell walls of Streptococcus pneumoniae); Streptococcus mitis [Llull 2006]
- 0.144 µmol/min/mg; Mus musculus [Valinger 1982]
- 0.301 µmol/min/mg (beta-N-acetylglucosaminyl-(1-4)-N-acetylmuramoyl-L-alanyl-D-isoglutaminyl-(L)-meso-2,6-diaminopimelic acid-(D)-amide-(L)-D-alanine); Streptomyces globisporus [Kawata 1984]
- 0.325 µmol/min/mg (beta-N-acetylglucosaminyl-(1-4)-N-acetylmuramoyl-L-alanyl-D-isoglutaminyl-(L)-meso-2,6-diaminopimelic acid-(D)-amide); Streptomyces globisporus [Kawata 1984]
- 0.385 µmol/min/mg (N-acetylmuramoyl-L-alanyl-D-isoglutaminyl-(L)-meso-2,6-diaminopimelic acid-(D)-amide-(L)-D-alanine); Streptomyces globisporus [Kawata 1984]
- 0.402 µmol/min/mg (beta-N-acetylglucosaminyl-(1-4)-N,6-O-diacetylmuramoyl-L-alanyl-D-isoglutaminyl-(L)-meso-2,6-diaminopimelic acid-(D)-amide-(L)-D-alanine); Streptomyces globisporus [Kawata 1984]
- 0.408 µmol/min/mg (beta-N-acetylglucosaminyl-(1-4)-N-acetylmuramoyl-L-alanyl-D-isoglutaminyl-(L)-(beta-N-acetyl-glucosaminyl-(1-4)-N-acetylmuramoyl-L-alanyl-D-isoglutaminyl-(L)-meso-2,6-diaminopimelic acid-(D)-amide-(L)-D-alanine)-(D)-meso-2,6-diaminopimelic acid-(D)-amide); Streptomyces globisporus [Kawata 1984]
- 0.41 µmol/min/mg; Homo sapiens [Valinger 1982]
- 0.425 µmol/min/mg (N-acetylmuramoyl-L-alanyl-D-isoglutaminyl-(L)-meso-2,6-diaminopimelic acid-(D)-amide); Streptomyces globisporus [Kawata 1984]
- 0.447 µmol/min/mg; Escherichia coli [Van Heijenoort 1975]
- 0.863 µmol/min/mg; Streptomyces globisporus [Kawata 1984]
- 1.113 µmol/min/mg; Homo sapiens [Vanderwinkel 1990]
- 1.23 µmol/min/mg; Homo sapiens [Mollner 1984]
- 10.2 µmol/min/mg; Homo sapiens [De Pauw 1995]
- 100 µmol/min/mg (isoenzyme II); Streptococcus pneumoniae [Diaz 1992]
- 132 µmol/min/mg (purified recombinant enzyme); Pseudomonas aeruginosa [Scheurwater 2007]
- 16.36 µmol/min/mg (fraction II); Bacillus subtilis [Niwano 1980]
- 23.62 µmol/min/mg (fraction I); Bacillus subtilis [Niwano 1980]
- 4.17 µmol/min/mg; Bacillus subtilis [Herbold 1975]
- 46 µmol/min/mg; Homo sapiens [Hoijer 1996]
- 46.7 µmol/min/mg; Bacillus subtilis [Lindsay 1976]
- 58 µmol/min/mg (isoenzyme I); Streptococcus pneumoniae [Diaz 1992]

Function:
- N-acetylmuramoyl-L-alanine amidase is constitutively expressed during infection of cultured human microvascular endothelial cells at the levels of both mRNA transcript and encoded protein; Rickettsia conorii [Patel 2020]
- amino acids essential for amidase_3 domain catalytic activity of AmiA in Bacillus anthracis 4229 include H341, E355, H415 and E486; Mycolicibacterium smegmatis [Senzani 2017]
- analysis of peptidoglycan muropeptide composition and glycan chain length distribution, overview; Helicobacter pylori [Chaput 2016]
- enzyme PlyGRCS contains an N-terminal catalytic domain with an active site cysteine and histidine; Staphylococcus phage GRCS [Linden 2015]
- enzyme residue Glu229 is critical for both normal cell separation and the release of peptidoglycan (PG) fragments by gonococci during growth. Residue Gln316 has an autoinhibitory role. AmiC and AmiA structure comparisons. Enzyme residue Glu229 is a critical residue necessary for the enzymatic activity of AmiC; Neisseria gonorrhoeae [Lenz 2016]
- overall structure and active site architecture of the enzyme's catalytic domain, AmiC2-cat, overview. AmiC2-cat adopts a mixed alphabeta-fold that is characteristic for Amidase_3 enzymes. Residues H447, E462, and H515 coordinate a zinc ion and mark the center of the active site. The conserved GHGG motif of residues Gly446, His447, Gly448, and Gly449 after strand beta1 permits two close turns and the tight folding at the top of the active site by the absence of side chains. Residue Glu578 is indispensable for catalysis; Nostoc punctiforme [Buettner 2016]
- the enzyme contains an extra disulfide-bonded beta-hairpin adjacent to the active site compared to other peptidoglycan amidases. Zn2 binding rearranges active site residues and disulfide formation promotes folding of the beta-hairpin. Although Zn2 is required for hydrolysis of muramyl dipeptide, disulfide oxidation is not required for activity on this substrate. The product L-alanine-iso-D-glutamine binds at the head of a closed tunnel. The orientation of the product in the active site suggests a role for a conserved Glu200 in catalysis; Mycobacterium tuberculosis [Prigozhin 2013]
- the enzyme has an N-acetylmuramoyl-L-alanine amidase catalytic domain and exhibits a broad-spectrum activity against common Paenibacillus larvae genotypes. Identification of five putative amidase catalytic residues: His29, His129, Phe53, Lys135, and Cys137; Paenibacillus phage phiIBB_P123 [Oliveira 2015]
- the putative cell wall binding domain (CBD) of LysSA97 shows a specific binding spectrum against staphylococcal cells comparable to SH3 domain (PF08460); Staphylococcus phage SA97 [Chang 2017]
- the two conserved glutamic acid residues, Glu24 and Glu140, are critical for the catalytic activity, CwlC is an N-acetylmuramoyl-L-alanine amidase; Bacillus thuringiensis [Chen 2018]
- evolution (Ami1 belongs to the amidase_3 domain family); Mycolicibacterium smegmatis [Senzani 2017]
- evolution (AmiC and AmiA structure comparisons. Neisseria gonorrhoeae has only one cell separation amidase (AmiC) in contrast to other baceria, e.g. Escherichia coli); Neisseria gonorrhoeae [Lenz 2016]
- evolution (peptidoglycan recognition proteins (PGRPs) are a family of pattern recognition receptors that recognize peptidoglycans and modulate innate immune responses. Some PGRPs retain N-acetylmuramoyl-L-alanine amidase activity to hydrolyse bacterial peptidoglycans); Bombyx mori [Yang 2017]
- evolution (the enzyme belongs to the Pfam family Amidase_3, the mode of substrate binding is likely shared by the Amidase_3 family proteins); Mycobacterium tuberculosis [Prigozhin 2013]
- evolution (the enzyme's the C-terminus does not display homology to any identifiable domain); Paenibacillus phage phiIBB_P123 [Oliveira 2015]
- evolution (three main cell wall lytic enzymes, CwlB (also named LytC), CwlC, and CwlH, are identified in Bacillus subtilis. CwlB is the major vegetative autolysin produced at the end of exponential growth phase, and it is also present during sporulation. CwlC and CwlH are sporulation-specific autolysins whose production is Sigma K-dependent); Bacillus thuringiensis [Chen 2018]
- evolution (two proteins, namely RC0497 and RC1358, belong to the AmpD superfamily containing an amidase_2 domain as defined in the Pfam database (PF01510) and potentially endowed with amidase activity, phylogenetic analysis. The PG_binding_1 domain is present only in RC0497 at the C-terminus, but missing in RC1358); Rickettsia conorii [Patel 2020]
- malfunction (CwlC point mutations at the two conserved catalytic glutamic acid residues, Glu24 and Glu140, result in a complete loss of cell wall lytic activity. The CwlC protein consists of an N-terminal N-acetylmuramoyl-L-alanine amidase (MurNAc-LAA) domain and a C-terminal amidase02 domain. Deletion of cwlC completely blocked mother cell lysis during sporulation without impacting the sporulation frequency, Cry1Ac protein production, and insecticidal activity. Although the cwlH, cwlC, or cwlB single mutation do not affect mother cell lysis, cwlB cwlC and cwlC cwlH double deletion mutants show defects in the initiation of mother cell lysis, while the cwlB cwlC cwlH triple deletion mutant has a significant decrease in mother cell lysis); Bacillus thuringiensis [Chen 2018]
- malfunction (analysis of peptidoglycan (PG) muropeptide composition and glycan chain length distribution of wild-type strain 26695 and its amiA mutant: the analysis shows that Helicobacter pylori lacks muropeptides with a degree of cross-linking higher than dimeric muropeptides. The amiA mutant is also characterized by a decrease of muropeptides carrying 1,6-anhydro-N-acetylmuramic acid residues, which represent the ends of the glycan chains. This correlated with an increase of very long glycan strands in the amiA mutant. Modifications in PG composition of amiA mutant, overview. The susceptibility of the cells to different antibiotics is unaltered in the amiA mutant cells compared to wild-type cells); Helicobacter pylori [Chaput 2016]
- malfunction (deletion of MSMEG_6281 encoding enzyme Ami1 in Mycobacterium smegmatis results in the formation of cellular chains, illustrative of cells that are unable to complete division. Viability in the DELTAami1 mutant is maintained through atypical lateral branching, the products of which proceeded to form viable daughter cells. These lateral buds result from mislocalization of DivIVA, a major determinant in facilitating polar elongation in mycobacterial cells. Failure of DELTAami1 mutant cells to separate also leads to dysregulation of FtsZ ring bundling. Loss of Ami1 results in defects in septal peptidoglycan turnover with release of excess cell wall material from the septum or newly born cell poles. Signficant accumulation of 3-3 crosslinked muropeptides is observed in the DELTAami1 mutant. Deletion of ami1 leads to increased cell wall permeability and enhanced susceptiblity to cell wall targeting antibiotics. Lateral budding and ectopic polar growth in the DELTAami1 mutant is facilitated by mislocalization of the cell elongation machinery. Phenotype, detailed overview); Mycolicibacterium smegmatis [Senzani 2017]
- malfunction (deletion of amiC from Neisseria gonorrhoeae results in severely impaired cell separation and altered peptidoglycan (PG) fragment release. Mutation Q316K results in an AmiC with increased enzymatic activity on macromolecular PG and on the synthetic PG derivative. Mutation Q316K also results in cell separation and PG fragment release defects); Neisseria gonorrhoeae [Lenz 2016]
- malfunction (deletion of amiC from Neisseria gonorrhoeae results in severely impaired cell separation and altered peptidoglycan fragment release); Neisseria gonorrhoeae [Lenz 2016]
- malfunction (mutation of gene cwlB delays spore release compared to the timing of spore release in the wild-type strain); Bacillus thuringiensis [Yang 2013]
- malfunction (overexpression of AmiC causes cell separation defects and formation of chains, and overexpression of AmiC in cells inhibited for cell division leads to lysis. Overexpression of amidase leads to morphological aberrations); Caulobacter vibrioides [Dubey 2018]
- malfunction (single or multiple deletion of the lytH and cwlC1 genes blocks cell lysis and improves heterologous protein acid-stable Bacillus licheniformis alpha amylase (BLA) production); Bacillus amyloliquefaciens [Zhang 2024]
- malfunction (vancomycin tolerance in clinical and laboratory Streptococcus pneumoniae isolates depends on reduced enzyme activity of the major LytA autolysin); Streptococcus pneumoniae [Moscoso 2010]
- malfunction various C-terminally truncated versions of Lytmu1/6 fail to cause lysis, indicating the necessity of the cell wall binding domain (CBD) for full enzyme activity Streptomyces phage mu1/6 Lytmu1/6 is neither a muramidase nor a glucosaminidase. The endolysin releases significant amounts of free amino acids from the peptidoglycan. The N-terminal domain is responsible for the catalytic activity of Lytmu1/6. Amino acid residues K27, H31, E109, H176, and D186 are important for catalytic activity, mutational analysis Streptomyces phage mu1/6; Streptomyces [Farkasovska 2016]
- metabolism (AmiE and NagZ in conjunction liberate MurNAc by sequential hydrolysis of muropeptides); Bacillus subtilis [Litzinger 2010]
- metabolism (analysis of regulation of daughter cell separation in Caulobacter crescentus, comparison with Escherichia coli); Caulobacter vibrioides [Dubey 2018]
- metabolism (gonococcal AmiC can utilize metal ions other than the zinc cofactor typically used by cell separation amidases, potentially protecting its ability to function in zinc-limiting environments. Deletion of amiC results in cells that grow in clusters and have formed septa but fail to separate. This phenotype is similar to that observed in Neisseria gonorrhoeae lacking the lytic transglycosylase LtgC, implying that LtgC may act in concert with AmiC. The amiCE229D mutant releases larger [3H]glucosamine-labeled peptidoglycan fragments, relative to the wild-type, and no disaccharide, overview. Loss of released peptides does not impact NOD-dependent NF-kappaB activation by gonococci); Neisseria gonorrhoeae [Lenz 2016]
- metabolism (higher enzymatic activity of RC0497 in peptidoglycan hydrolysis when compared to lysozyme); Rickettsia conorii [Patel 2020]
- physiological function (LytA is associated with the bactericidal activity of quinolones); Streptococcus pneumoniae [Okumura 2009]
- physiological function (LytN secretion into the cross-wall promotes peptidoglycan separation and completion of the staphylococcal cell cycle. LytN is required for proper staphylococcal growth. Overexpression of LytN triggers lysis of the staphylococcal cross-wall); Staphylococcus aureus [Frankel 2011]
- physiological function (Mycobacteria possess a multi-layered cell wall that requires extensive remodelling during cell division. The amidase_3 domain-containing N-acetylmuramyl-L-alanine amidase is a peptidoglycan remodelling enzyme. The enzyme is required for mycobacterial cell division. Peptidoglycan synthesis is localized to the cell poles and/or septum, a pattern, which is retained upon deletion of ami1); Mycolicibacterium smegmatis [Senzani 2017]

References:
[Vanderwinkel 1987] Vanderwinkel, E.; De Vlieghere, M.; Charles, P.; Baptist, V. Nature of the interactions involved in the lipid-protein complexes of the Escherichia coli N-acetylmuramoyl-L-alanine amidase (1987), Biochim. Biophys. Acta, 913, 238-244.
[Vanderwinkel 1985] Vanderwinkel, E.; De Vlieghere, M. Modulation of Escherichia coli N-acetylmuramoyl-L-alanine amidase activity by phosphatidylglycerol (1985), Biochim. Biophys. Acta, 838, 54-59.
[Mollner 1984] Mollner, S.; Braun, V. Murein hydrolase (N-acetyl-muramyl-L-alanine amidase) in human serum (1984), Arch. Microbiol., 140, 171-177.
[Kawata 1984] Kawata, S.; Takemura, T.; Takase, Y.; Yokogawa, K. Purification and characterization of N-acetylmuramyl-L-alanine amidase from Streptomyces globisporus 1829 (1984), Agric. Biol. Chem., 48, 261-269.
[Parquet 1983] Parquet, C.; Flouret, B.; Leduc, M.; Hirota, Y.; van Heijenoort, J. N-Acetylmuramoyl-L-alanine amidase of Escherichia coli K12. Possible physiological functions (1983), Eur. J. Biochem., 133, 371-377.
[Valinger 1982] Valinger, Z.; Ladesic, B.; Tomasic, J. Partial purification and characterization of N-acetylmuramyl-L-alanine amidase from human and mouse serum (1982), Biochim. Biophys. Acta, 701, 63-71.
[Vanderwinkel 1984] Vanderwinkel, E.; De Vlieghere, M.; De Tanhoffer De Volcsey, L. Activity of N-acetylmuramoyl-L-alanine amidase in phospholipidic enviroments (1984), Biochim. Biophys. Acta, 663, 46-57.
[Niwano 1980] Niwano, M.; Fujita, H. Two fractions of N-acetylmuramyl-L-alanine amidase with different functions isolated from Bacillus subtilis 168 cells (1980), Agric. Biol. Chem., 44, 2129-2133.
[Lindsay 1976] Lindsay, B.; Glaser, L. Characterization of the N-acetylmuramic acid L-alanine amidase from Bacillus subtilis (1976), J. Bacteriol., 127, 803-811.
[Höltje 1976] Höltje, J.V.; Tomasz, A. Purification of the pneumococcal N-acetylmuramyl-L-alanine amidase to biochemical homogeneity (1976), J. Biol. Chem., 251, 4199-4207.
[Van Heijenoort 1975] Van Heijenoort, J.; Parquet, C.; Flouret, B.; Van Heijenoort, Y. Envelope-bound N-acetylmuramyl-L-alanine amidase of Escherichia coli K 12. Purification and properties of the enzyme (1975), Eur. J. Biochem., 58, 611-619.
[Herbold 1975] Herbold, D.R.; Glaser, L. Bacillus subtilis N-acetylmuramic acid L-alanine amidase (1975), J. Biol. Chem., 250, 1676-1682.
[Singer 1972] Singer, H.J.; Wise, E.M.; Park, J.T. Properties and purification of N-acetylmuramyl-L-alanine amidase from Staphylococcus aureus H (1972), J. Bacteriol., 112, 932-939.
[Navarre 1999] Navarre, W.W.; Ton-That, H.; Faull, K.F.; Schneewind, O. Multiple enzymatic activities of the murein hydrolase from Staphylococcal phage phi 11. Identification of a D-alanyl-glycine endopeptidase activity (1999), J. Biol. Chem., 274, 15847-15856.
[Romero 1990] Romero, A.; Lopez, R.; Garcia, P. Characterization of the pneumococcal bacteriophage HB-3 amidase: cloning and expression in Escherichia coli (1990), J. Virol., 64, 137-142.
[McLauthlan 1997] McLauthlan, A.M.; Foster, S.J. Characterisation of the peptidoglycan hydrolases of Listeria monocytogenes EGD (1997), FEMS Microbiol. Lett., 152, 149-154.
[Foster 1995] Foster, S.J. Molecular characterization and functional analysis fo the major autolysin of Staphylococcus aureus 8325/4 (1995), J. Bacteriol., 177, 5723-5725.
[Smith 1995] Smith, T.J.; Foster, S.J. Characterization of the involvement of two compensatory autolysins in mother cell lysis during sporulation of Bacillus subtilis 168 (1995), J. Bacteriol., 177, 3855-3862.
[Hoijer 1996] Hoijer, M.A.; Melief, M-J.; Keck, W.; Hazenberg, M.P. Purification and characterization of N-acetylmuramyl-L-alanine amidase from human plasma using monoclonal antibodies (1996), Biochim. Biophys. Acta, 1289, 57-64.
[Diaz 1992] Diaz, E.; Lopez, R.; Garcia, J.L. Role of the major pneumococcal autolysin in the atypical response of a clinical isolate of Streptococcus pneumoniae (1992), J. Bacteriol., 174, 5508-5515.
[Vanderwinkel 1990] Vanderwinkel, E.; De Vlieghere, M.; De Pauw, P.; Cattalini, N.; Ledoux, V.; Gigot, D.; Ten Have, J.P. Purification and characterization of N-acetylmuramoyl-L-alanine amidase from human serum (1990), Biochim. Biophys. Acta, 1039, 331-338.
[De Pauw 1995] De Pauw, P; Neyt, C.; Vanderwinkel, E.; Wattiez, R.; Falmagne, P. Characterization of human serum N-acetylmuramyl-L-alanine amidase purified by affinity chromatography (1995), Protein Expr. Purif., 6, 371-378.
[Genereux 2004] Genereux, C.; Dehareng, D.; Devreese, B.; Van Beeumen, J.; Frere, J.M.; Joris, B. Mutational analysis of the catalytic centre of the Citrobacter freundii AmpD N-acetylmuramyl-L-alanine amidase (2004), Biochem. J., 377, 111-120.
[Li 2000] Li, S.; Norioka, S.; Sakiyama, F. Purification, characterization, and primary structure of a novel cell wall hydrolytic amidase, CwhA, from Achromobacter lyticus (2000), J. Biochem., 127, 1033-1039.
[Wang 2003] Wang, Z.M.; Li, X.; Cocklin, R.R.; Wang, M.; Fukase, K.; Inamura, S.; Kusumoto, S.; Gupta, D.; Dziarski, R. Human peptidoglycan recognition protein-L is an N-acetylmuramoyl-L-alanine amidase (2003), J. Biol. Chem., 278, 49044-49052.
[Mellroth 2006] Mellroth, P.; Steiner, H. PGRP-SB1: an N-acetylmuramoyl L-alanine amidase with antibacterial activity (2006), Biochem. Biophys. Res. Commun., 350, 994-999.
[Llull 2006] Llull, D.; Lopez, R.; Garcia, E. Skl, a novel choline-binding N-acetylmuramoyl-L-alanine amidase of Streptococcus mitis SK137 containing a CHAP domain (2006), FEBS Lett., 580, 1959-1964.
[Romero 2004] Romero, P.; Lopez, R.; Garcia, E. Characterization of LytA-like N-acetylmuramoyl-L-alanine amidases from two new Streptococcus mitis bacteriophages provides insights into the properties of the major pneumococcal autolysin (2004), J. Bacteriol., 186, 8229-8239.
[Mellroth 2003] Mellroth, P.; Karlsson, J.; Steiner, H. A scavenger function for a Drosophila peptidoglycan recognition protein (2003), J. Biol. Chem., 278, 7059-7064.
[Scheurwater 2007] Scheurwater, E.M.; Pfeffer, J.M.; Clarke, A.J. Production and purification of the bacterial autolysin N-acetylmuramoyl-l-alanine amidase B from Pseudomonas aeruginosa (2007), Protein Expr. Purif., 56, 128-137.
[Pennartz 2009] Pennartz, A.; Genereux, C.; Parquet, C.; Mengin-Lecreulx, D.; Joris, B. Substrate-induced inactivation of the Escherichia coli AmiD N-acetylmuramoyl-L-alanine amidase highlights a new strategy to inhibit this class of enzyme (2009), Antimicrob. Agents Chemother., 53, 2991-2997.
[Luetzner 2009] Luetzner, N.; Paetzold, B.; Zoll, S.; Stehle, T.; Kalbacher, H. Development of a novel fluorescent substrate for Autolysin E, a bacterial type II amidase (2009), Biochem. Biophys. Res. Commun., 380, 554-558.
[Okumura 2009] Okumura, R.; Hoshino, K.; Otani, T.; Yamamoto, T. Quinolones with enhanced bactericidal activity induce autolysis in Streptococcus pneumoniae (2009), Chemotherapy, 55, 262-269.
[Lee 2009] Lee, M.; Zhang, W.; Hesek, D.; Noll, B.C.; Boggess, B.; Mobashery, S. Bacterial AmpD at the crossroads of peptidoglycan recycling and manifestation of antibiotic resistance (2009), J. Am. Chem. Soc., 131, 8742-8743.
[Litzinger 2010] Litzinger, S.; Duckworth, A.; Nitzsche, K.; Risinger, C.; Wittmann, V.; Mayer, C. Muropeptide rescue in Bacillus subtilis involves sequential hydrolysis by beta-N-acetylglucosaminidase and N-acetylmuramyl-L-alanine amidase (2010), J. Bacteriol., 192, 3132-3143.
[Moscoso 2010] Moscoso, M.; Domenech, M.; Garcia, E. Vancomycin tolerance in clinical and laboratory Streptococcus pneumoniae isolates depends on reduced enzyme activity of the major LytA autolysin or cooperation between CiaH histidine kinase and capsular polysaccharide (2010), Mol. Microbiol., 77, 1052-1064.
[Park 2012] Park, J.; Yun, J.; Lim, J.A.; Kang, D.H.; Ryu, S. Characterization of an endolysin, LysBPS13, from a Bacillus cereus bacteriophage (2012), FEMS Microbiol. Lett., 332, 76-83.
[Frankel 2011] Frankel, M.B.; Hendrickx, A.P.; Missiakas, D.M.; Schneewind, O. LytN, a murein hydrolase in the cross-wall compartment of Staphylococcus aureus, is involved in proper bacterial growth and envelope assembly (2011), J. Biol. Chem., 286, 32593-32605.
[Yang 2013] Yang, J.; Peng, Q.; Chen, Z.; Deng, C.; Shu, C.; Zhang, J.; Huang, D.; Song, F. Transcriptional regulation and characteristics of a novel N-acetylmuramoyl-L-alanine amidase gene involved in Bacillus thuringiensis mother cell lysis (2013), J. Bacteriol., 195, 2887-2897.
[Prigozhin 2013] Prigozhin, D.M.; Mavrici, D.; Huizar, J.P.; Vansell, H.J.; Alber, T. Structural and biochemical analyses of Mycobacterium tuberculosis N-acetylmuramyl-L-alanine amidase Rv3717 point to a role in peptidoglycan fragment recycling (2013), J. Biol. Chem., 288, 31549-31555.
[Chen 2018] Chen, X.; Gao, T.; Peng, Q.; Zhang, J.; Chai, Y.; Song, F. Novel cell wall hydrolase CwlC from Bacillus thuringiensis is essential for mother cell lysis (2018), Appl. Environ. Microbiol., 84, e02640-17 .
[Chang 2017] Chang, Y.; Ryu, S. Characterization of a novel cell wall binding domain-containing Staphylococcus aureus endolysin LysSA97 (2017), Appl. Microbiol. Biotechnol., 101, 147-158 .
[Linden 2015] Linden, S.; Zhang, H.; Heselpoth, R.; Shen, Y.; Schmelcher, M.; Eichenseher, F.; Nelson, D. Biochemical and biophysical characterization of PlyGRCS, a bacteriophage endolysin active against methicillin-resistant Staphylococcus aureus (2015), Appl. Microbiol. Biotechnol., 99, 741-752 .
[Patel 2020] Patel, J.G.; Narra, H.P.; Sepuru, K.M.; Sahni, A.; Golla, S.R.; Sahni, A.; Singh, A.; Schroeder, C.L.C.; Chowdhury, I.H.; Popov, V.L.; Sahni, S.K. Evolution, purification, and characterization of RC0497 a peptidoglycan amidase from the prototypical spotted fever species Rickettsia conorii (2020), Biol. Chem., 401, 249-262c .
[Wu 2015] Wu, X.; Grover, N.; Paskaleva, E.E.; Mundra, R.V.; Page, M.A.; Kane, R.S.; Dordick, J.S. Characterization of the activity of the spore cortex lytic enzyme CwlJ1 (2015), Biotechnol. Bioeng., 112, 1365-1375 .
[Dubey 2018] Dubey, A.; Priyadarshini, R. Amidase activity is essential for medial localization of AmiC in Caulobacter crescentus (2018), Curr. Genet., 64, 661-675 .
[Farkasovska 2016] Farkasovska, J.; Godany, A. Characterization of the N-terminal catalytic domain of Lytmu1/6, an endolysin from Streptomyces aureofaciens Phage mu1/6 (2016), Curr. Microbiol., 73, 602-610 .
[Buettner 2016] Buettner, F.M.; Faulhaber, K.; Forchhammer, K.; Maldener, I.; Stehle, T. Enabling cell-cell communication via nanopore formation structure, function and localization of the unique cell wall amidase AmiC2 of Nostoc punctiforme (2016), FEBS J., 283, 1336-1350 .
[Yang 2017] Yang, P.J.; Zhan, M.Y.; Ye, C.; Yu, X.Q.; Rao, X.J. Molecular cloning and characterization of a short peptidoglycan recognition protein from silkworm Bombyx mori (2017), Insect Mol. Biol., 26, 665-676 .
[Lenz 2016] Lenz, J.D.; Stohl, E.A.; Robertson, R.M.; Hackett, K.T.; Fisher, K.; Xiong, K.; Lee, M.; Hesek, D.; Mobashery, S.; Seifert, H.S.; Davies, C.; Dillard, J.P. Amidase activity of AmiC controls cell separation and stem peptide release and is enhanced by NlpD in Neisseria gonorrhoeae (2016), J. Biol. Chem., 291, 10916-10933 .
[Chaput 2016] Chaput, C.; Ecobichon, C.; Pouradier, N.; Rousselle, J.C.; Namane, A.; Boneca, I.G. Role of the N-acetylmuramoyl-L-alanyl amidase, AmiA, of Helicobacter pylori in peptidoglycan metabolism, daughter cell separation, and virulence (2016), Microb. Drug Resist., 22, 477-486 .
[Oliveira 2015] Oliveira, A.; Leite, M.; Kluskens, L.D.; Santos, S.B.; Melo, L.D.; Azeredo, J. The first Paenibacillus larvae bacteriophage endolysin (PlyPl23) with high potential to control american foulbrood (2015), PLoS ONE, 10, e0132095 .
[Senzani 2017] Senzani, S.; Li, D.; Bhaskar, A.; Ealand, C.; Chang, J.; Rimal, B.; Liu, C.; Joon Kim, S.; Dhar, N.; Kana, B. An Amidase_3 domain-containing N-acetylmuramyl-L-alanine amidase is required for mycobacterial cell division (2017), Sci. Rep., 7, 1140 .
[Zhang 2024] Zhang, J.; Lu, F.; Li, M. Identification and investigation of the effects of N-acetylmuramoyl-L-alanine amidase in Bacillus amyloliquefaciens for the cell lysis and heterologous protein production (2024), Int. J. Biol. Macromol., 256, 128468.